# tRNA (adenine-N(1)-)-methyltransferase catalytic subunit TRM61 (GCD14, YJL125C, UniProt P46959); also called General control non-derepressible protein 14, Protein GCD14, tRNA(m1A58)-methyltransferase subunit TRM61, tRNA(m1A58)MTase subunit TRM61

Organism: Saccharomyces cerevisiae S288C
EC: 2.1.1.220
Location: Nucleus
General function: Involved in tRNA (adenine-N1-)-methyltransferase activity
Specific function: Catalytic subunit of tRNA (adenine-N(1)-)- methyltransferase, which catalyzes the formation of N(1)- methyladenine at position 58 (m1A58) in initiator methionyl-tRNA. GCD14 is also required for repression of GCN4 mRNA translation by the upstream open reading frames (uORFs) under conditions of amino acid sufficiency

## Metabolites
S-Adenosylhomocysteine; S-Adenosylmethionine; S-Adenosyl-L-methionine

## Gene Ontology
Function: transferase activity, transferring one-carbon groups; methyltransferase activity; RNA methyltransferase activity; tRNA methyltransferase activity; tRNA (adenine) methyltransferase activity; tRNA (adenine-N1-)-methyltransferase activity; catalytic activity; transferase activity
Process: cellular macromolecule metabolic process; RNA metabolic process; RNA modification; RNA methylation; tRNA methylation; metabolic process; macromolecule metabolic process

## References
PMID 8948101, PMID 8641269, PMID 9851972, PMID 9539420, PMID 10779558, PMID 14562106, PMID 18407956